Regulon: yybP-ykoY regulon
Species: Ralstonia pickettii 12J
Database: RegPrecise 3
Regulator family: RF00080
Regulog: yybP-ykoY - Ralstonia
Regulator type: RNA regulatory element
Size: 3 genes in 3 operons
Method: comparative genomics reconstruction; positions are relative to the first gene's start codon

Regulated operons:
- COG0530. Element: CCGTTGTCATTGGGG... at -208 (score 50.2). Genes: COG0530 (Rpic_2952): Sodium/calcium exchanger family membrane protein, COG0530.
- COG0530. Element: GCCCGTTGTCATTGG... at -210 (score 50.2). Genes: COG0530 (Rpic_1664): Sodium/calcium exchanger family membrane protein, COG0530.
- ykoY. Element: GGACTTCCTCAAAGG... at -221 (score 76.3). Genes: ykoY (Rpic_0820): Membrane protein TerC, possibly involved in tellurium resistance.
